Pathway figure: Schematic of the proposed cyanidin-based anthocyanin biosynthetic pathway
Paper: Transcript profiling of structural genes involved in cyanidin-based anthocyanin biosynthesis between purple and non-purple carrot (Daucus carota L.) cultivars reveals distinct patterns. Zhi-Sheng Xu, et al. BMC Plant Biol. 2014;14:262. PMC4190390, Figure 4
Candidate Homo sapiens genes, from OCR of the figure and alias matching: LYST

Caption: Schematic of the proposed cyanidin-based anthocyanin biosynthetic pathway. Enzymes not identified in carrots are marked in red.
